Caption: Strigolactone (SL) Biosynthetic pathway: figure shows the biosynthetic pathway of SL production and key enzymes involved in biosynthesis. SL biosynthesis occurs in two separate compartments, plastid and cytosol. Biosynthesis starts in plastid with the conversion of trans-β-carotene to (Z)-(R)-carlactone (CL) involving three intermediate steps catalyzed by trans/9-cys-β-carotene Isomerase, CCD7, and CCD8, respectively. Carlactone further moves to cytosol and there with the help of Cytochrome P450 monooxygenase (MAX1) and several other unidentified enzymes it is further converted to different other SLs. Enzymes involved in this biosynthetic pathway in different plants are named accordingly like Arabidopsis (MAX), Rice (D), and in Pea (RMS).
Paper: The Role of Strigolactones and Their Potential Cross-talk under Hostile Ecological Conditions in Plants. Sonal Mishra, et al. Front Physiol. 2016;7:691. PMC5222854, Figure 1
Pathway figure: Strigolactone (SL) Biosynthetic pathway: figure shows the biosynthetic pathway of SL production and key enzymes involved in biosynthesis
